Olfr1337 (MGI:MGI:3031171)
GO-CAM causal activity model. Organism: Mus musculus.

Annotated activities:
- Or10ak13 acts causally upstream of or within G protein-coupled receptor signaling pathway [sequence alignment: PMID 14611657]
- Or10ak13 acts causally upstream of or within sensory perception of smell [sequence alignment: PMID 14611657]
- Or10ak13 has olfactory receptor activity [sequence alignment: PMID 14611657]
Other statements:
- Or10ak13 (located in membrane) [sequence alignment: PMID 14611657]